Organism: Syntrophotalea carbinolica (strain DSM 2380 / NBRC 103641 / GraBd1) (Pelobacter carbinolicus)

Sub-pathway: 3-deoxy-D-manno-octulosonate from D-ribulose 5-phosphate
Step 2 of 3: 2-dehydro-3-deoxyphosphooctonate aldolase, gene kdsA (Pcar_1944), UniProt Q3A372, EC 2.5.1.55
  D-arabinose 5-phosphate + phosphoenolpyruvate + H2O = 3-deoxy-alpha-D-manno-2-octulosonate-8-phosphate + phosphate [RHEA:14053]
  Location: Cytoplasm
  Evidence for the pathway: by sequence model

Pathway: 3-deoxy-D-manno-octulosonate biosynthesis (carbohydrate biosynthesis) in Syntrophotalea carbinolica (strain DSM 2380 / NBRC 103641 / GraBd1) (Pelobacter carbinolicus).
